Syntaxin-binding protein 5 (gene STXBP5, UniProt Q5T5C0, HMDBP08018, locus 6q24.3); also called Lethal(2) giant larvae protein homolog 3, Tomosyn-1

Organism: Homo sapiens
Location: Cell membrane; Cytoplasm; Peripheral membrane protein; Peripheral membrane protein; Cytoplasmic vesicle; secretory vesicle; Cell junction; synapse; Cytoplasmic vesicle membrane; synaptic vesicle
General function: Involved in vesicle-mediated transport
Specific function: Plays a regulatory role in calcium-dependent exocytosis and neurotransmitter release. Inhibits membrane fusion between transport vesicles and the plasma membrane. May modulate the assembly of trans-SNARE complexes between transport vesicles and the plasma membrane. Inhibits translocation of GLUT4 from intracellular vesicles to the plasma membrane. Competes with STXBP1 for STX1 binding
Domains: WD40 (PF00400), LLGL (PF08366), Lgl_C (PF08596)

Associated metabolites
Calcium

Gene Ontology
Component: integral to membrane; intrinsic to membrane; membrane part; cell part
Process: establishment of localization; transport; vesicle-mediated transport

References
PMID 14574404, PMID 14702039, PMID 15489334, PMID 18669648, PMID 19690332, PMID 17081983, PMID 18088087, PMID 19413330